Wnt signaling pathway
Wnt Pathway: An Integral Hub for Developmental and Oncogenic Signaling Networks. Monica Sharma, et al. Int J Mol Sci. 2020 Nov;21(21):8018. PMC7663720, F1

Overview of the Wnt signaling pathway. (A) In the canonical Wnt pathway, secreted Wnt ligands (usually Wnt3A and Wnt1) bind to Frizzled (FZD) receptors and LRP co-receptors. These receptors are then activated via CK1 and GSK3B mediated phosphorylation, which further recruits Dishevelled (DVL) to the plasma membrane and initiates activation. The DVL signalosome results in sequestration and inhibition of β-catenin destruction complex (Axin and APC) allowing stabilized β-catenin levels in the cytoplasm to increase. β-Catenin translocates into the nucleus where it forms an active complex with lymphoid enhancer factor (LEF), T-cell factor (TCF), and other histone-modifying co-activators such as CBP/p300 and BCL9, resulting in transcriptional activation (as represented by red arrow) of Wnt target genes which in turn causes an increase in cellular processes such as cell proliferation and differentiation and stem cell renewal. (B) In the Wnt/PCP pathway, Wnt ligands bind to FZD and co-receptors such as ROR1/2 and recruit DVL to the plasma membrane. DVL interacts with small GTPases such as RHO and RAC to further trigger activation of JNK. This results in activation of cytoskeletal rearrangements by transcriptional responses via JUN and ATF2 (activating transcription factor). (C) The Wnt/Ca2+pathway is initiated by Wnt-FZD-ROR complex and G-protein-triggered phospholipase C (PLC) activity that results in intracellular Ca2+ influx. This further activates CDC42 and triggers calcium-dependent cell movement and polarity via various transcriptional responses (red arrow).

Text mining of the figure suggests these Homo sapiens genes: LRP6, LRP5, ROR2, ROR1, APC, CTNNB1, RHO, CDC42, BCL9, JUN, ATF2
